Schematic diagram describing the mechanism by which Naringenin (NAR) inhibits osteoclast differentiation and function
The Inhibition of RANKL-Induced Osteoclastogenesis through the Suppression of p38 Signaling Pathway by Naringenin and Attenuation of Titanium-Particle-Induced Osteolysis. Wengang Wang, et al. Int J Mol Sci. 2014 Dec;15(12):21913-21934. PMC4284685, F11

Automatic matches of the figure's words to Homo sapiens gene names (unchecked): TRAF6, MAP2K2, CPSF4, MAP2K7, MAPK12, MAPK8, MAP2K6, NFATC1, TNFSF11, MAPK14, TNFRSF11A, MAPK9, MAPK13, MAPK11, MAP2K1, MAPK1, MAPK3, MAPK10
